MNXR203705: reaction in the MetaNetX namespace

Reaction: UTP + D-glycero-beta-D-manno-heptose 1-phosphate + H(+) = diphosphate + UDP-D-glycero-beta-D-manno-heptose
Mass and charge balanced.
Compounds:
- UTP (MNXM1101474; chebi:46398), C9H11N2O15P3, charge -4, SMILES O=C1C=CN([C@@H]2O[C@H](COP(=O)([O-])OP(=O)([O-])OP(=O)([O-])[O-])[C@@H](O)[C@H]2O)C(=O)N1
- D-glycero-beta-D-manno-heptose 1-phosphate (MNXM1107955; chebi:61593), C7H13O10P, charge -2, SMILES O=P([O-])([O-])O[C@@H]1O[C@H]([C@H](O)CO)[C@@H](O)[C@H](O)[C@@H]1O
- H(+) (MNXM1; mnx:PROTON), H, charge 1, SMILES [H+]
- diphosphate (MNXM11; chebi:33019), HO7P2, charge -3, SMILES [H]OP(=O)([O-])OP(=O)([O-])[O-]
- UDP-D-glycero-beta-D-manno-heptose (MNXM1412447; chebi:232884), C16H24N2O18P2, charge -2, SMILES O=C1C=CN([C@@H]2O[C@H](COP(=O)([O-])OP(=O)([O-])O[C@@H]3O[C@H]([C@H](O)CO)[C@@H](O)[C@H](O)[C@@H]3O)[C@@H](O)[C@H]2O)C(=O)N1

The same reaction in each source database:
- Rhea 83319: D-glycero-beta-D-manno-heptose 1-phosphate + UTP + H(+) = UDP-D-glycero-beta-D-manno-heptose + diphosphate
